# Fur regulon

Organism: Cyanothece sp. PCC 7425
Source: RegPrecise 3
Regulator type: Transcription factor
Regulation mode: repressor
Size: 21 genes in 14 operons
Method: comparative genomics reconstruction; positions are relative to the first gene's start codon

Regulated operons:
- pchR. Site: ATTGTTAATCTTTTTCATT at -71 (score 4.9). Genes: pchR (Cyan7425_2411): Predicted siderophore synthesis regulator, AraC family.
- pchR. Site: ATTAAGAATAAGTCTCAGT at -37 (score 4.5). Genes: pchR (Cyan7425_2438): Predicted siderophore synthesis regulator, AraC family.
- apcF. Site: TTTTATATTATCTTTTAAC at -245 (score 3). Genes: apcF (Cyan7425_1838): Allophycocyanin, beta subunit.
- cce_4396. Sites: TATATGAATATCTTGTAAT at -78 (score 2.7); ATTGCAATTATATTACAAT at -48 (score 3.9). Genes: cce_4396 (Cyan7425_2984): Predicted transcription regualator, ArsR family.
- psaA-psaB. Site: TCTATGAATTTTTATTAAT at -292 (score 3.4). Genes: psaA (Cyan7425_4671): Photosystem I P700 chlorophyll A apoprotein A1; psaB (Cyan7425_4670): Photosystem I P700 chlorophyll A apoprotein A2.
- psbD. Site: GTTTATAAACTTTCGTAAA at -91 (score 3.1). Genes: psbD (Cyan7425_5031): Photosystem II, reaction center protein.
- psbA. Site: ATTATTAATAAGTTTCAAA at -182 (score 3.4). Genes: psbA (Cyan7425_1059): photosystem II, reaction center protein.
- perR. Site: TTTGAGAATTATACTAAAT at -88 (score 4.9). Genes: perR (Cyan7425_1597): Predicted peroxide stress response regulator, Fur family.
- sufA. Site: ATTAGGAATGAATCGTAAT at -165 (score 3.5). Genes: sufA (Cyan7425_3508): Fe ABC transport system, substrate-binding protein.
- fhuA-fecB. Site: ATTGAGAATAATTCTTATT at -56 (score 5.8). Genes: fhuA (Cyan7425_2410): Outer membrane ferrichrome-iron receptor; fecB (Cyan7425_2409): Fe(3+) dicitrate ABC transport system, substrate-binding protein.
- fhuA-fecB. Site: ATTGAGAGTATTTCTTATT at -66 (score 5.1). Genes: fhuA (Cyan7425_2439): Outer membrane ferrichrome-iron receptor; fecB (Cyan7425_2440): Fe(3+) dicitrate ABC transport system, substrate-binding protein.
- afuC. Sites: ATTGAGAATAATTTTCAAA at -105 (score 5.3); GTTGAATAATAGTCTTAAT at -60 (score 4). Genes: afuC (Cyan7425_3510): Predicted Fe(3+) ABC transport system, ATP-binding protein.
- exbB-exbD-fecE-pchR-fhuE. Site: ATTGATGATTATTTTCAAC at -264 (score 4.6). Genes: exbB (Cyan7425_2418): Iron-siderophore complex transporter; exbD (Cyan7425_2417): Iron-siderophore complex transporter; fecE (Cyan7425_2416): Fe(3+) dicitrate ABC transport system, ATP-binding protein; pchR (Cyan7425_2415): Predicted siderophore synthesis regulator, AraC family; fhuE (Cyan7425_2414): Outer membrane ferrichrome-iron receptor.
- isiA. Site: ATTGAGTTTATTTCTCAAC at -61 (score 4.7). Genes: isiA (Cyan7425_2434): Photosystem II chlorophyll-binding protein.

Biological process: Iron homeostasis
Effector: Iron ion, (Fe2+)
Regulator family: FUR
Regulator locus tag: Cyan7425_1789
Regulog: Fur - Cyanobacteria
